# FruR2 - Comamonadaceae

Organism: Comamonadaceae
Source: RegPrecise 3
Regulator type: Transcription factor
Regulation mode: repressor
Genomes: Acidovorax avenae subsp. citrulli AAC00-1 (4 genes); Delftia acidovorans SPH-1 (4 genes)
Most common sites: GCATGGTAACGATTCCATGA, GTCTGGAATCGATACCAAAT, ATTTGGTATCGATTCCAGAC, TCATGGAATCGTTACCATGC, CAATGCAATCGTTCCCGTTG, GGTTGGGAACGTTCCCAAAA

Regulated gene orthologs, most conserved first:
- fruB (PTS system, fructose-specific IIA component (EC 2.7.1.69) / Phosphotransferase system, phosphocarrier protein HPr / Phosphoenolpyruvate-protein phosphotransferase of PTS system (EC 2.7.3.9)): 2 of 2 genomes (Aave_4252, Daci_2663)
- fruK (1-phosphofructokinase (EC 2.7.1.56)): 2 of 2 genomes (Aave_4251, Daci_2664)
- fruA (PTS system, fructose-specific IIB component (EC 2.7.1.69) / PTS system, fructose-specific IIC component (EC 2.7.1.69)): 2 of 2 genomes (Aave_4250, Daci_2665)
- fruR2 (Transcriptional regulator for fructose utilization, LacI family): 2 of 2 genomes (Aave_4253, Daci_2662)

Biological process: Fructose utilization
Effector: Fructose-1-phosphate
Regulator family: LacI
